# acyl-lipid (8-3)-desaturase
EC 1.14.19.30
Class: Oxidoreductases > Acting on paired donors, with incorporation or reduction of molecular oxygen > With oxidation of a pair of donors resulting in the reduction of O2 to two molecules of water
Systematic name: Delta8 acyl-lipid,ferrocytochrome b5:oxygen oxidoreductase (5,6 cis-dehydrogenating)
Also called: acyl-lipid 5-desaturase; Delta5-fatty-acid desaturase; DES5 (gene name); D5des (gene name); FADS1

## Reaction
  (1) an (8Z,11Z,14Z)-icosa-8,11,14-trienoyl-[glycerolipid] + 2 ferrocytochrome b5 + O2 + 2 H+ = a (5Z,8Z,11Z,14Z)-icosatetra-5,8,11,14-tetraenoyl-[glycerolipid] + 2 ferricytochrome b5 + 2 H2O
  (2) an (8Z,11Z,14Z,17Z)-icosa-8,11,14,17-tetraenoyl-[glycerolipid] + 2 ferrocytochrome b5 + O2 + 2 H+ = a (5Z,8Z,11Z,14Z,17Z)-icosa-5,8,11,14,17-pentaenoyl-[glycerolipid] + 2 ferricytochrome b5 + 2 H2O

## Substrates
  (8Z,11Z,14Z)-icosa-8,11,14-trienoyl-[glycerolipid]; ferrocytochrome b5; O2; H+; (8Z,11Z,14Z,17Z)-icosa-8,11,14,17-tetraenoyl-[glycerolipid]

## Products
  (5Z,8Z,11Z,14Z)-icosatetra-5,8,11,14-tetraenoyl-[glycerolipid]; ferricytochrome b5; H2O; (5Z,8Z,11Z,14Z,17Z)-icosa-5,8,11,14,17-pentaenoyl-[glycerolipid]

## Comment
  The enzyme, which has been characterized from multiple organisms including the moss Physcomitrella patens, the marine microalga Rebecca salina, and the filamentous fungus Mortierella alpina, introduces a cis double bond at the 5-position in 20-carbon polyunsaturated fatty acids incorporated in a glycerolipid that contain a Delta8 double bond. The enzyme contains a cytochrome b5 domain that acts as the direct electron donor to the active site of the desaturase, and does not require an external cytochrome.

## Orthologs
  acyl-lipid (8-3)-desaturase (DES5, K21735)

## History
  EC 1.14.19.30 created 2015

## References
  Michaelson LV et al. Isolation of a Delta5-fatty acid desaturase gene from Mortierella alpina. J Biol Chem 273:19055-9 (1998) PMID:9668087
  Kaewsuwan S et al. Identification and functional characterization of the moss Physcomitrella patens delta5-desaturase gene involved in arachidonic and eicosapentaenoic acid biosynthesis. J Biol Chem 281:21988-97 (2006) PMID:16728405
  Zhou XR et al. Isolation and characterization of genes from the marine microalga Pavlova salina encoding three front-end desaturases involved in docosahexaenoic acid biosynthesis. Phytochemistry 68:785-96 (2007) PMID:17291553
